Organism: Shewanella sp W3-18-1
Source: RegPrecise 3
Regulator type: Transcription factor
Regulation mode: repressor
Size: 3 genes in 2 operons
Method: comparative genomics reconstruction; positions are relative to the first gene's start codon

Regulated operons:
Operon dnrN
  Site: AGCTGCAAATAATATGAATGT at -49 (score 5.5)
  dnrN (Sputw3181_3715): Nitric oxide-dependent regulator DnrN or NorA
Operon hcp-hcr
  Site: ACATGCATAAATAAAGCATGA at -42 (score 5.5)
  hcp (Sputw3181_2990): Hydroxylamine reductase (EC 1.7.-.-)
  hcr (Sputw3181_2989): NADH oxidoreductase hcr (EC 1.-.-.-)

Regulon: NsrR regulon
Biological process: Nitrosative stress response
Effector: Nitric oxide
Regulator family: Rrf2
Regulator locus tag: Sputw3181_4042
Regulog: NsrR - Shewanellaceae
